MNXR114922: valine N-monooxygenase

Reaction: (E)-2-methylpropanal oxime (MNXM1368666) + CO2 (MNXM13) + 2 an oxidized flavin (MNXM729100) + 3 H2O (WATER) = L-valine (MNXM199) + 2 a reduced flavin (MNXM728238) + 2 O2 (MNXM735438)
Not balanced or not checked.
EC numbers: 1.14.14.38 (valine N-monooxygenase)

The same reaction in each source database:
- MetaCyc 1.14.13.118-RXN: L-valine + 2 dioxygen + 2 a reduced [NADPH-hemoprotein reductase] => (E)-2-methylpropanal-oxime + 2 an oxidized [NADPH-hemoprotein reductase] + CO2 + 3 H2O
